A drug

Properties
  Formula: C26H25F3N6O5
  Exact mass: 558.1839
  Mol weight: 558.51

Efficacy
  Antibacterial, Nucleic acid biosynthesis inhibitor

Targets
  DNA gyrase
  topoisomerase IV

Class
  Antibacterial
  DG01550  Quinolone
  DG01549  Fluoroquinolone

The drug described above: Alatrofloxacin (INN)
KEGG drug D07562

Classification
  Drug groups > Antibacterial > DG01550  Quinolone > DG01549  Fluoroquinolone > DG01214  Alatrofloxacin
  Antimicrobials > Antibacterials > Nucleic acid synthesis inhibitor > Fluoroquinolone
  Prodrugs [br08324.html]

Comment
  Fluoroquinolones
  Parenteral Active form of prodrug: Trovafloxacin
  Chemical structure group: DG01214

Cross-references
  CAS: 146961-76-4
  PubChem: 51091883
  LigandBox: D07562
